Caption: JAK/STAT signaling pathway targeted by different inhibitors. These inhibitors target the following points in the JAK/STAT signaling pathway: constitutive activation of JAK2, STAT3 phosphorylation, formation of the STAT dimer and binding activity of STAT3 to DNA. In contrast, the phosphatase SHP-1 can be activated
Paper: Dietary compounds as potent inhibitors of the signal transducers and activators of transcription (STAT) 3 regulatory network. Anne Trécul, et al. Genes Nutr. 2012 Apr;7(2):111-125. PMC3316753, F4
Pathway figure: JAK/STAT signaling pathway targeted by different inhibitors
